Caption: A. Two aerobic ergothioneine biosynthetic pathways in bacteria and fungi; B. The anaerobic ergothioneine biosynthetic pathway; C. The proposed ovothiol biosynthetic pathway. D. MtTyr used in this study and the Cys-Tyr crosslink in cysteine dioxygenase.
Paper: Use of a tyrosine analog to modulate the two activities of a non-heme iron enzyme OvoA in ovothiol biosynthesis, cysteine oxidation versus oxidative C-S bond formation. Li Chen, et al. J Am Chem Soc. ;140(13):4604-4612. PMC5884719, F1
Pathway figure: Use of a tyrosine analog to modulate the two activities of a non-heme iron enzyme OvoA in ovothiol biosynthesis, cysteine oxidation versus oxidative C-S bond formation
